Organism: Homo sapiens

Complexes listed under this subunit:
1. [this subunit] x2 [PDB; PDB:4a4i]

Subunit: LIN28B